# DDX3X
Type: protein
Organism: Homo sapiens
Identifier: O00571
Protein name: ATP-dependent RNA helicase DDX3X

Curated causal relations that act on it:
1. TBK1 (Serine/threonine-protein kinase TBK1) up-regulates the activity of DDX3X by phosphorylation.
  Evidence (PMID 18583960; Homo sapiens): Coexpression of TBK1 strongly increased the activity of DDX3X. This suggests that DDX3X is rather specifically phosphorylated by TBK1 and IKK-i.
2. CDK1 (Cyclin-dependent kinase 1) down-regulates DDX3X by phosphorylation at Thr323 (GCHLLVAtPGRLVDM), Thr204 (LTRYTRPtPVQKHAI); acting in CyclinB/CDK1.
  Evidence (PMID 16280325; Homo sapiens): Thr204 to glu204 ddx3 mutant protein lost its function, suggesting that phosphorylation at thr204 affects ddx3 function. Thr204 was phosphorylated by cyclin b/cdc2. Thr323 in motif ib was also phosphorylated by cyclin b/cdc2 kinase. We propose a novel function of cyclin b/cdc2 kinase in mitosis, which is to cause a loss of ddx3 function to repress cyclin a expression and to decrease ribosome biogenesis and translation during mitosis.
3. CyclinB/CDK1 (complex: CDK1, CCNB1) down-regulates DDX3X by phosphorylation at Thr204 (LTRYTRPtPVQKHAI), Thr323 (GCHLLVAtPGRLVDM).
  Evidence (PMID 16280325; Homo sapiens): Thr204 to glu204 ddx3 mutant protein lost its function, suggesting that phosphorylation at thr204 affects ddx3 function. Thr204 was phosphorylated by cyclin b/cdc2. Thr323 in motif ib was also phosphorylated by cyclin b/cdc2 kinase. We propose a novel function of cyclin b/cdc2 kinase in mitosis, which is to cause a loss of ddx3 function to repress cyclin a expression and to decrease ribosome biogenesis and translation during mitosis.
4. FUS (RNA-binding protein FUS) down-regulates the activity of DDX3X by relocalization.
  Evidence (PMID 27460707; Homo sapiens; P35637:p.Pro525Leu (mutation causing interaction)): We found that ALS mutants of FUS co-localized with Caprin-1, DDX3X, and DHX9 in cytoplasmic inclusions that could lead to the mis-regulation of their respective pathways, providing further clues to the mechanism of ALS pathogenesis. FUS interacting proteins were sequestered into the cytoplasmic mutant FUS inclusions that could lead to their mis-regulation or loss of function, contributing to ALS pathogenesis.   We also demonstrated the co-localization of DHX9, DDX3X and Caprin-1 with cytoplasmic EGFP-P525L mutant FUS inclusions in primary cortical neurons